MNXR169643: reaction in the MetaNetX namespace

Reaction: oxidized coenzyme F420-(gamma-L-Glu)(n) + GTP + L-glutamate = oxidized coenzyme F420-(gamma-L-Glu)(n+1) + GDP + phosphate
Not balanced or not checked.
Compounds:
- oxidized coenzyme F420-(gamma-L-Glu)(n) (MNXM1088840; rheaP:12939)
- GTP (MNXM1103553; chebi:37565), C10H12N5O14P3, charge -4, SMILES NC1=NC2=C(N=CN2[C@@H]2O[C@H](COP(=O)([O-])OP(=O)([O-])OP(=O)([O-])[O-])[C@@H](O)[C@H]2O)C(=O)N1
- L-glutamate (MNXM741173; chebi:29985), C5H8NO4, charge -1, SMILES [NH3+][C@@H](CCC(=O)[O-])C(=O)[O-]
- oxidized coenzyme F420-(gamma-L-Glu)(n+1) (MNXM1088841; rheaP:12940)
- GDP (MNXM1103285; chebi:58189), C10H12N5O11P2, charge -3, SMILES NC1=NC2=C(N=CN2[C@@H]2O[C@H](COP(=O)([O-])OP(=O)([O-])[O-])[C@@H](O)[C@H]2O)C(=O)N1
- phosphate (MNXM9; chebi:43474), HO4P, charge -2, SMILES [H]OP(=O)([O-])[O-]

The same reaction in each source database:
- Rhea 51236: oxidized coenzyme F420-(gamma-L-Glu)(n) + GTP + L-glutamate = oxidized coenzyme F420-(gamma-L-Glu)(n+1) + GDP + phosphate + H(+)
